Molybdenum cofactor biosynthesis

Organism: Homo sapiens
Source: Reactome R-HSA-947581; GO: molybdopterin cofactor biosynthetic process (GO:0032324)

Molybdenum cofactor (MoCo) is needed by three enzymes in humans: sulfite oxidase, xanthine oxidase and aldehyde oxidase. The pathway of its synthesis is so conserved that plants and bacteria can readily use human enzymes. Bacteria, however, diverge after the first three steps from this path and their final MoCo differs from that of the eukaryotes. Plants and animals have also developed a refinement of their MoCo which is needed for the function of their xanthine and aldehyde oxidases. This means, in humans we find sulfurated instead of desulfurated molybdenum cofactor on these two enzymes (Schwarz 2005; Schwarz, Mendel, Ribbe 2009).
Evidence (PubMed): 19675644, 16261263

Part of: Metabolism of water-soluble vitamins and cofactors

Steps in order:

1. PXLP-K198-NFS1 transfers sulfur from cysteine onto MOCS3
Reaction: MOCS3:Zn2+ (red.) + L-Cys -> L-Ala + MOCS3-S-S(1-):Zn2+
Location: cytosol
Catalysed by: 2xPXLP-NFS1, cysteine desulfurase activity (EC 2.8.1.7)
In order to get a sulfur atom for subsequent sulfuration reactions, cysteine is first desulfurated by NFS1 which transfers it onto a cysteine of MOCS3, yielding a protein persulfide (Marelja et al, 2008).
Where:
  MOCS3:Zn2+ (red.) = complex of MOCS3, Zn2+
  L-Cys = L-cysteine zwitterion
  L-Ala = L-alanine zwitterion
  MOCS3-S-S(1-):Zn2+ = complex of CysS452-MOCS3, Zn2+
  CysS452-MOCS3: with L-cysteine persulfide at 412
  2xPXLP-NFS1 = complex of 2 PXLP-K198-NFS1-2
  PXLP-K198-NFS1-2: with N6-pyridoxal phosphate-L-lysine at 198
Evidence (PubMed): 18650437
Leads to: step 2

2. Transfer of sulfur from MOCS3-S-S onto MOCS2A
Reaction: MOCS3-S-S(1-):Zn2+ + ATP + MOCS2 -> AMP + PPi + SOG-MOCS2 + MOCS3:Zn2+ (ox.)
Location: cytosol
Catalysed by: MOCS3-S-S(1-):Zn2+, sulfurtransferase activity (EC 2.8.1)
Sulfur transfer onto MOCS2A is closely preceded by its adenylylation and deadenylylation. After release of MOCS2A-CO-S(1-), two cysteines on MOCS3 form a disulfide bridge. This means that MOCS3 has to be reduced to be able to participate in the next round. The reducing agent is not known (Marelja et al, 2008).
Where:
  SOG-MOCS2: with 1-thioglycine at 88
  MOCS3:Zn2+ (ox.) = complex of MOCS3:Zn2+ (red.), Zn2+
Evidence (PubMed): 18650437
Leads to: step 4

3. Cyclisation of GTP to precursor Z
Reaction: GTP + H2O + SAM -> L-methionine + Precursor Z + dADE + PPi
Location: cytosol
Catalysed by: holo-MOCS1, S-adenosyl-L-methionine binding
GTP cyclizes in a reaction involving radicals of S-adenosylmethionine, catalyzed by the iron-sulfur cluster dimeric MOCS1. The intermediate result is called precursor Z (Hanzelmann et al, 2002; Hanzelmann et al, 2004).
Where:
  SAM = S-adenosyl-L-methionine zwitterion
  L-methionine = L-methionine zwitterion
  dADE = 5'-deoxyadenosine
  holo-MOCS1 = complex of 2 (4Fe-4S)(2+), MOCS1-1, MOCS1-5
  (4Fe-4S)(2+) = tetra-mu3-sulfido-tetrairon(2+)
Evidence (PubMed): 11891227, 15180982
Leads to: step 4

4. Sulfhydrylation and ring cleavage of precursor Z
Reaction: Precursor Z + 2xMOCS2-CO-S(1-):2xMOCS2B + H2O -> MOCS2 tetramer + H+ + MPT
Location: cytosol
Catalysed by: 2xMOCS2-CO-S(1-):2xMOCS2B, molybdopterin synthase activity (active unit: MOCS2(1-188)) (EC 2.8.1.12)
After the MOCS2A dimer is loaded with two sulfur atoms, their sequential deposition on the precursor Z molecule, with ring cleavage, is catalyzed by the MOCS2B half of the MOCS2 tetramer (Leimkuhler et al, 2003; Wuebbens & Rajagopalan, 2002).
Where:
  2xMOCS2-CO-S(1-):2xMOCS2B = complex of 2 SOG-MOCS2, 2 MOCS2(1-188)
  MOCS2 tetramer = complex of 2 MOCS2, 2 MOCS2(1-188)
  MPT = molybdopterin(3-)
Evidence (PubMed): 12732628, 12571226
Leads to: step 5

5. Molybdenum ion transfer onto molybdopterin
Reaction: H2O + MoO4(2-) + ATP + MPT -> AMP + MoCo + PPi
Location: cytosol
Catalysed by: 3xGPHN:3xMg2+ [plasma membrane], molybdopterin molybdotransferase activity (EC 2.10.1.1)
Gephyrin, which stabilizes receptors on neuronal membranes, also catalyzes the transfer of a molybdenum ion onto the cofactor. The mechanism was elucidated in plants but, as the pathway is highly conserved, human gephyrin can complement missing plant proteins. Doubts remain about the actual molybdenum donor, probably molybdate, and whether a copper ion is possibly bound and removed (Stallmeyer et al, 1999).
Where:
  MoO4(2-) = molybdate
  MoCo = molybdopterin cofactor
  3xGPHN:3xMg2+ = complex of 3 GPHN:Mg2+
  GPHN:Mg2+ = complex of Mg2+, GPHN
Evidence (PubMed): 9990024
Leads to: step 6

6. Exchange of oxygen with sulfur in MoCo
Reaction: MoCo + L-Cys -> L-Ala + sulfurated MoCo
Location: cytosol
Catalysed by: PXLP-K264-MOCOS, molybdenum cofactor sulfurtransferase activity (EC 2.8.1.9)
While the biosynthesis of the molybdenum cofactor for sulfite oxidase is finished after molybdenum ion insertion, human xanthine oxidase and aldehyde oxidase will only show activity with this cofactor when one of the oxygens bound to molybdenum is replaced with sulfur. The exchange is catalyzed by the MOCOS cysteine desulfurase (Ichida et al, 2001).
Where:
  sulfurated MoCo = Mo(VI)(=O)(=S)(OH)-molybdopterin cofactor(3-)
  PXLP-K264-MOCOS: with N6-pyridoxal phosphate-L-lysine at 264
Evidence (PubMed): 11302742

Genes (6): GPHN, MOCOS, MOCS1, MOCS2, MOCS3, NFS1